Complex: BCL2-BFAR-CASP8 complex
Species: Homo sapiens
Database: CORUM
Description: BAR can bridge procaspase-8 and Bcl-2 into a protein complex. The BAR protein is anchored in intracellular membranes where Bcl-2 resides. BAR therefore may represent a scaffold protein capable of bridging two major apoptosis pathways (intrinsic and extrinsic) (PMID: 10716992).
Functions: apoptotic process; caspase complex; regulation of apoptotic process; caspase binding
Purification: coimmunoprecipitation; far western blotting
Reference: PMID 10716992

Subunits (3):
- BCL2 (BCL2 apoptosis regulator): Apoptosis regulator Bcl-2
- BFAR (bifunctional apoptosis regulator): Bifunctional apoptosis regulator
- CASP8 (caspase 8): Caspase-8
